A biochemical reaction

Equation
S-Adenosyl-L-methionine + Theobromine <=> S-Adenosyl-L-homocysteine + Caffeine

Compounds
S-Adenosyl-L-methionine (C00019, C15H22N6O5S)
S-Adenosyl-L-homocysteine (C00021, C14H20N6O5S)
Theobromine (C07480, C7H8N4O2)
Caffeine (C07481, C8H10N4O2)

Substrate-product pairs
S-Adenosyl-L-methionine / S-Adenosyl-L-homocysteine (RC00003)
Theobromine / Caffeine (RC00334)

Pathways
Caffeine metabolism (map00232)
Metabolic pathways (map01100)
Biosynthesis of secondary metabolites (map01110)
Microbial metabolism in diverse environments (map01120)

This reaction is S-adenosyl-L-methionine:3,7-dimethylxanthine N1-methyltransferase.
KEGG reaction R07920

Enzymes
caffeine synthase (EC 2.1.1.160)

Orthologs
caffeine synthase (DXMT, K12731)

Cross-references
RHEA: 20947
